# yybP-ykoY regulon

Organism: Bradyrhizobium sp. BTAi1
Source: RegPrecise 3
Regulator type: RNA regulatory element
Size: 1 genes in 1 operons
Method: comparative genomics reconstruction; positions are relative to the first gene's start codon

Regulated operons:
Operon COG1971
  Element: TCTCTTCCGCATCGG... at -177 (score 50.1)
  COG1971 (BBta_7389): protein of unknown function DUF204

Regulator family: RF00080
Regulog: yybP-ykoY - Rhizobiales
